Organism: Homo sapiens
Location: Membrane; Single-pass type I membrane protein
Specific function: Major granulocyte receptor mediating recognition and efficient opsonin-independent phagocytosis of CEACAM-binding microorganisms, including Neissiria, Moxarella and Haemophilus species, thus playing an important role in the clearance of pathogens by the innate immune system. Responsible for RAC1 stimulation in the course of pathogen phagocytosis
Domains: V-set (PF07686)

## Associated metabolites
Calcium

## References
PMID 15489334, PMID 15057824, PMID 11708798, PMID 2050678, PMID 8508798, PMID 1427854, PMID 12864848, PMID 14707113

Protein: Carcinoembryonic antigen-related cell adhesion molecule 3 (gene CEACAM3, UniProt P40198, HMDBP07581, locus 19q13.2); also called CD66d antigen, Carcinoembryonic antigen CGM1